17,21-Dihydroxypregn-4-ene-3,11,20-trione 21-(hydrogensuccinate)
KEGG compound C15429
Also called: 21-(3-Carboxy-1-oxopropoxy)-17-hydroxypregn-4-ene-3,11,20-trione; Cortisone 21-succinate

Properties
* Formula: C25H32O8
* Exact mass: 460.2097
* Mol weight: 460.52

Cross-references
* PubChem: 17396426
* ChEBI: 79929
* J-GLOBAL: J2.794.455H
